Regulon: OglR2 regulon
Species: Lactobacillus casei ATCC 334
Database: RegPrecise 3
Biological process: Oligoglucoside utilization
Regulator family: LacI
Regulator locus tag: LSEI_0400
Regulog: OglR2 - Lactobacillaceae
Regulator type: Transcription factor
Regulation mode: repressor
Size: 7 genes in 1 operons
Method: comparative genomics reconstruction; positions are relative to the first gene's start codon

Regulated operons:
- oglR2-oglB-oglC-oglD-agl31-oglA-ogl. Site: TTGAAATCGATACCAA at -89 (score 6.1). Genes: oglR2 (LSEI_0400): Predicted oligoglucoside utilization transcriptional regulator, LacI family; oglB (LSEI_0401): Predicted oligoglucoside-specific PTS system, EIIB component; oglC (LSEI_0402): Predicted oligoglucoside-specific PTS system, EIIC component; oglD (LSEI_0403): Predicted oligoglucoside-specific PTS system, EIID component; agl31 (LSEI_0404): Cytoplasmic alpha-glucosidase, family 31 of glycosyl hydrolase; oglA (LSEI_0405): Predicted oligoglucoside-specific PTS system, EIIA component; ogl (LSEI_0406): Cytoplasmic oligo-1,6-glucosidase (EC 3.2.1.10).
